MNXR172578: monodehydroascorbate reductase (NADH)

Reaction: NADH (MNXM10) + 1-chloro-2,4-dinitrobenzene (MNXM1398) = Reduced 2,4,6-trinitrotoluene (MNXM168983) + NAD(+) (MNXM8)
Not balanced or not checked.
EC numbers: 1.6.5.4 (monodehydroascorbate reductase (NADH))

The same reaction in each source database:
- SABIO-RK 14750: NADH + H+ + 1-Chloro-2,4-dinitrobenzene = NAD+ + Reduced 2,4,6-trinitrotoluene
